A drug

Properties:
Formula: C33H44N6O5
Exact mass: 604.3373
Mol weight: 604.74

Efficacy:
Antiviral, HIV protease inhibitor

Targets:
HIV protease

Pathways of the targets:
Viral genome structure (ko03230)
Viral life cycle - HIV-1 (ko03250)

Class:
Antiviral
DG03107  Anti-HIV agent
DG01647  HIV protease inhibitor

The drug described above: Telinavir (USAN/INN)
KEGG drug D03842

Classification:
Drug groups > Antiviral > DG03107  Anti-HIV agent > DG01647  HIV protease inhibitor
Antimicrobials > Antivirals > Polyprotein cleavage inhibitor > HIV protease inhibitor

Cross-references:
CAS: 143224-34-4
PubChem: 17397928
ChEBI: 177730
LigandBox: D03842
J-GLOBAL: J528.181D
